Reaction: 1,2-Diacyl-sn-glycerol (1-hexadecanoyl,2-(9Z)-octadecenoyl, 16:0/18:1(9Z)) + ATP = 1-hexadecanoyl,2-(9Z)-octadecenoyl-sn-glycerol 3-phosphate + ADP
Not balanced or not checked.
Compounds:
- 1,2-Diacyl-sn-glycerol (1-hexadecanoyl,2-(9Z)-octadecenoyl, 16:0/18:1(9Z)) (MNXM145574; biggM:12dgr1601819Z)
- ATP (MNXM3; chebi:30616), C10H12N5O13P3, charge -4, SMILES NC1=NC=NC2=C1N=CN2[C@@H]1O[C@H](COP(=O)([O-])OP(=O)([O-])OP(=O)([O-])[O-])[C@@H](O)[C@H]1O
- 1-hexadecanoyl,2-(9Z)-octadecenoyl-sn-glycerol 3-phosphate (MNXM145699; biggM:pa1601819Z)
- ADP (MNXM40333; chebi:456216), C10H12N5O10P2, charge -3, SMILES NC1=NC=NC2=C1N=CN2[C@@H]1O[C@H](COP(=O)([O-])OP(=O)([O-])[O-])[C@@H](O)[C@H]1O

The same reaction in each source database:
- BiGG: ADP C10H12N5O10P2 + H+ + 1-hexadecanoyl,2-(9Z)-octadecenoyl-sn-glycerol 3-phosphate = ATP C10H12N5O13P3 + 1,2-Diacyl-sn-glycerol (1-hexadecanoyl,2-(9Z)-octadecenoyl, 16:0/18:1(9Z))
- BiGG: ADP C10H12N5O10P2 + H+ + 1-hexadecanoyl,2-(9Z)-octadecenoyl-sn-glycerol 3-phosphate = 1,2-Diacyl-sn-glycerol (1-hexadecanoyl,2-(9Z)-octadecenoyl, 16:0/18:1(9Z)) + ATP C10H12N5O13P3

Names: Diacylglycerol kinase (16:0/18:1(9Z)); Diacylglycerol kinase (16:0/18:1(9Z)), chloroplast

Source identifiers: BiGG DAGK1601819Z, BiGG DAGK1601819Zh
MetaNetX MNXR97096
